Organism: Bos taurus
Type: enzyme
EC: 2.1.1.77
General function: Posttranslational modification, protein turnover, chaperones
Specific function: Catalyzes the methyl esterification of L-isoaspartyl and D-aspartyl residues in peptides and proteins that result from spontaneous decomposition of normal L-aspartyl and L-asparaginyl residues. It plays a role in the repair and/or degradation of damaged proteins. Acts on EIF4EBP2, microtubule-associated protein 2, calreticulin, clathrin light chains a and b, Ubiquitin carboxyl-terminal hydrolase isozyme L1, phosphatidylethanolamine-binding protein 1, stathmin, beta-synuclein and alpha-synuclein.

## Associated metabolites
S-Adenosylhomocysteine; S-Adenosylmethionine

Protein: Protein-L-isoaspartate(D-aspartate) O-methyltransferase (gene PCMT1, UniProt P15246, BMDBP00397)